Parkin the bus to manage stress
Parkin the bus to manage stress. Amandeep Kaur, et al. EMBO Mol Med. 2019 Aug;11(8):e10968. PMC6685080, Figure 1

Activation of Parkin is mediated by the accumulation of mitochondrial outer membrane protein kinase PINK1, and oxidation of Parkin which subsequently reduced by MsrB2 that has been released from a damaged mitochondrion. Ubiquitination of MsrB2 by Parkin would then proceed, enabling the formation of the Parkin/MsrB2/LC3II complex and the autophagosome leading to mitophagy. This pathway signals the destruction of a damaged mitochondrion and is accentuated in environments with high levels of ROS (like in diabetes), while reduced in Parkinson's disease.

Candidate Homo sapiens genes, from OCR of the figure and alias matching: SLTM, MSRB2, PRKN, PINK1
